Pathway: AMP biosynthesis via salvage pathway
Organism: Rickettsia rickettsii (strain Iowa)

Class: Purine metabolism

Sub-pathway: AMP from ADP
Step 1 of 1: Adenylate kinase, gene adk (RrIowa_1176), UniProt B0BUN9, EC 2.7.4.3
  AMP + ATP = 2 ADP [RHEA:12973]
  Location: Cytoplasm
  Evidence for the pathway: by sequence model
